# MUL1
Organism: Homo sapiens
Modification: ubiquitination
Protein name: Mitochondrial ubiquitin ligase activator of NFKB 1

Substrates and sites (the sources may list a subunit or partner of the modifying enzyme):
AKT1: Lys284 [SIGNOR; PMID 22410793]
STING1: Lys224 [SIGNOR; PMID 28763789]